BPT1 (SGD:S000003938)
Organism: Saccharomyces cerevisiae S288C
Type: Gene Ontology causal activity model

Annotated activities:
- BPT1 has cadmium ion transmembrane transporter activity [PMID 12455987]
- BPT1 acts in cadmium ion transport [PMID 12455987]
- BPT1 acts in vacuole fusion, non-autophagic [PMID 23658021]
Other statements:
- BPT1 (located in endoplasmic reticulum) [PMID 26928762]
- BPT1 (located in fungal-type vacuole membrane) [PMID 23658021]